Schematic summary of 13C-NMR technique for measurement of pyruvate cycling
Metabolic cycling in control of glucose-stimulated insulin secretion. Mette V. Jensen, et al. Am J Physiol Endocrinol Metab. 2008 Dec;295(6):E1287-E1297. PMC2603555, F2

Schematic summary of 13C-NMR technique for measurement of pyruvate cycling. The technique involves incubation of β-cell lines with [U-13C6]glucose, extraction of glutamate and analysis of 13C isotopomers by 13C-NMR spectroscopy. Shown for example are spectra of carbon-2 of glutamate simulated using tcaSim (, , ) under two idealized situations. Top: the spectrum obtained if pyruvate dehydrogenase (PDH) is the sole pathway for pyruvate to enrich α-ketoglutarate (α-KG) and glutamate (20% unlabeled endogenous substrate is also assumed). Bottom: the spectrum obtained when PDH and pyruvate carboxylase (PC) flux contribute equally to pyruvate entry into the TCA cycle. Several changes in the glutamate isotopomer populations occur as result of PC activity. For example, notice that carboxylation of pyruvate by PC leads to the loss of enrichment in the C1 position and a dramatic increase in the isotopomer population detected as a D23 multiplet. In experimental data, the isotopomer populations determined by the 13C-NMR multiplets of all glutamate carbons are used to calculate relative flux through the oxidative (PDH) and anaplerotic (PC) entry points into the TCA cycle. It is assumed that pyruvate cycling is equivalent to PC flux. See text and refs. , , and for more details.
